MNXR202136: reaction in the MetaNetX namespace

Reaction: prefumagillin (MNXM1378289) + 2 O2 (MNXM735438) + NADPH (MNXM738702) = fumagillin (MNXM53982) + NADP(+) (MNXM5) + acetaldehyde (MNXM75) + H2O (WATER)
Mass and charge balanced.
EC numbers: 1.13.11.M20

The same reaction in each source database:
- MetaCyc RXN-23542: prefumagillin + 2 dioxygen + NADPH => fumagillin + acetaldehyde + H2O + NADP+
- Rhea 74627: prefumagillin + NADPH + 2 O2 = fumagillin + acetaldehyde + NADP(+) + H2O
